# Cefotaxime Drug Metabolism Action Pathway (SMP0142947, PW144615)

Organism: Homo sapiens
Category: Metabolite Pathway / Drug Action

## Compounds and other labels in the diagram
Cefotaxime